Automatic matches of the figure's words to Homo sapiens gene names (unchecked): PAM

Caption: Schematic diagram of representative CRISPR/Cas systems. (A). The CRISPR/Cas9 system consists of a Cas9 protein and a gRNA. Upon entering the host nucleus, the gRNA directs Cas9 to the target DNA via a PAM. Cas9 functions as a molecular scissor to introduce DSBs through its two nuclease domains (HNH and RuvC). These DSBs are repaired either by error-prone NHEJ pathway, leading to deletion/insertion, or by HDR pathway with a donor DNA template for precise modification. (B). Cas9 nickase (Cas9n), generated by mutating one endonuclease domain, induces single-strand breaks in DNA. (C). Catalytically dead Cas9 (dCas9), generated by mutating both endonuclease domains, lacks cleavage activity but retains DNA-binding ability. When fused to transcriptional repressors or activators, it can modulate gene expression by silencing or activating specific genes. (D). Base editors (BEs) combine dCas9 or Cas9n with a deaminase to introduce precise point mutations without generating DSBs. Cytosine deamination converts C to U, leading to C→T (or G→A) substitutions. Adenine deamination converts A to I, leading to A→G (or T→C) substitutions. Abbreviations: gRNA, guide RNA; PAM, protospacer adjacent motif; G, Guanine; C, Cytosine; U, Uracil; A, Adenine; T, Thymine; I, Inosine
Paper: Advances and challenges of CRISPR/Cas gene editing for corneal diseases. Yuqi Han, et al. Adv Ophthalmol Pract Res. 2026;6(1). PMC12874560, F1
Pathway figure: Representative CRISPR/Cas systems
